# alpha-linolenate:oxygen (9R)-oxidoreductase
KEGG reaction R09810

## Equation
(9Z,12Z,15Z)-Octadecatrienoic acid + Oxygen <=> (9R,10E,12Z,15Z)-9-Hydroperoxyoctadeca-10,12,15-trienoate

## Compounds
- Oxygen (C00007, O2)
- (9Z,12Z,15Z)-Octadecatrienoic acid (C06427, C18H30O2)
- (9R,10E,12Z,15Z)-9-Hydroperoxyoctadeca-10,12,15-trienoate (C19936, C18H30O4)

## Substrate-product pairs
- (9Z,12Z,15Z)-Octadecatrienoic acid / (9R,10E,12Z,15Z)-9-Hydroperoxyoctadeca-10,12,15-trienoate (RC00561)

## Enzymes
- linolenate 9R-lipoxygenase (EC 1.13.11.61)

## Cross-references
- RHEA: 31690 31694
